EC 1.13.11.39: biphenyl-2,3-diol 1,2-dioxygenase (BRENDA) (part 2 of 4)

Protein in Bacillus sp. (in: Bacteria): bphC (Q8GR45) (JF8) [Hatta 2003]; studied in [Senda 2010]; bphC (Q8GR45) (gene BsbphCI) [Bian 2012]
Natural substrates and products in Bacillus sp. (in: Bacteria): biphenyl-2,3-diol + O2 -> 2-hydroxy-6-oxo-6-phenylhexa-2,4-dienoate [Bian 2012]
Substrates and products in Bacillus sp. (in: Bacteria): 2,3-dihydroxybiphenyl + O2 -> 2-hydroxy-6-oxo-6-phenylhexa-2,4-dienoate + H2O [Hatta 2003]; 3-methylcatechol + O2 -> ? [Hatta 2003]; 4-chlorocatechol + O2 -> ? [Hatta 2003]; 4-methylcatechol + O2 -> ? [Hatta 2003]; catechol + O2 -> ? [Hatta 2003]; biphenyl-2,3-diol + O2 -> 2-hydroxy-6-oxo-6-phenylhexa-2,4-dienoate + H2O [Senda 2010]
Metals and ions in Bacillus sp. (in: Bacteria): Manganese (enzyme contains 4.0-4.8 manganese atoms per enzyme molecule, depending on the batch) [Hatta 2003]; Mn2+ (dependent on) [Senda 2010]; Cd2+ (activates) [Bian 2012]; Co2+ (activates) [Bian 2012]; Cu2+ (activates) [Bian 2012]; K+ (activates) [Bian 2012]; Mg2+ (activates) [Bian 2012]; Ni2+ (activates) [Bian 2012]; Zn2+ (activates) [Bian 2012]
Inhibitors (-) in Bacillus sp. (in: Bacteria): Ca2+ [Bian 2012]; Cr3+ [Bian 2012]; Fe2+ [Bian 2012]; H2O2 (81% inhibition at 10 mM) [Bian 2012]; KI (43% inhibition at 600 mM) [Bian 2012]; Li+ [Bian 2012]; SDS (46% inhibition at 25 mM) [Bian 2012]
KM in Bacillus sp. (in: Bacteria): 0.000095 mM for 2,3-Dihydroxybiphenyl (60°C, pH 7.5) [Hatta 2003]; 0.001 mM for 3-methylcatechol (60°C, pH 7.5) [Hatta 2003]; 0.025 mM for 4-Chlorocatechol (60°C, pH 7.5) [Hatta 2003]; 0.1 mM for catechol (60°C, pH 7.5) [Hatta 2003]; 0.11 mM for 4-methylcatechol (60°C, pH 7.5) [Hatta 2003]
Specific activity in Bacillus sp. (in: Bacteria): 5.47 µmol/min/mg [Hatta 2003]
Function in Bacillus sp. (in: Bacteria): physiological function (2,3-dihydroxybiphenyl-1,2-dioxygenase plays an important role in the degradation of polychlorinated biphenyls) [Bian 2012]
Subunits in Bacillus sp. (in: Bacteria): tetramer (4 * 35000, SDS-PAGE) [Hatta 2003]; homotetramer (4 * 36300, X-ray crystallography) [Senda 2010]; x * 36000, recombinant enzyme, SDS-PAGE [Bian 2012]
Molecular weight in Bacillus sp. (in: Bacteria): 35000 Da (4 * 35000, SDS-PAGE) [Hatta 2003]; 125000 Da (gel filtration) [Hatta 2003]; 36300 Da (4 * 36300, X-ray crystallography) [Senda 2010]; 36000 Da (x * 36000, recombinant enzyme, SDS-PAGE) [Bian 2012]
pH optimum in Bacillus sp. (in: Bacteria): 7.5 [Hatta 2003]; 8.5 (recombinant enzyme) [Bian 2012]
Temperature optimum in Bacillus sp. (in: Bacteria): 85 °C [Hatta 2003]; 50 °C (recombinant enzyme) [Bian 2012]
Temperature range in Bacillus sp. (in: Bacteria): 20-80 °C (activity range) [Bian 2012]
Thermal stability in Bacillus sp. (in: Bacteria): 60 °C (no loss of activity after 1 h) [Hatta 2003]; 70 °C (25% loss of activity after 1 h) [Hatta 2003]; 80 °C (approx. 60% loss of activity after 30 min) [Hatta 2003]; 60 °C (purified recombinant enzyme, 60 min, 33% activity remaining) [Bian 2012]
Crystal structure in Bacillus sp. (in: Bacteria): sitting drop vapor diffusion method, using 30% (v/v) PEG 400, 200 mM magnesium chloride, 100 mM Tris-HCl pH 8.5 or 10% (v/v) 2-propanol, 100 mM MES-NaOH pH 6.5 and 200 mM zinc acetate [Senda 2010]
Cloning in Bacillus sp. (in: Bacteria): expression in Escherichia coli [Hatta 2003]; expressed in Escherichia coli MV1190 cells [Senda 2010]; gene BsbphCI, DNA and amino acid sequence determination and analysis, expression in Escherichia coli, the transgenic Escherichia coli strain expressing the BsbphCI gene degrades biphenyl-2,3-diol more quickly than the wild-type strain [Bian 2012]
Purification in Bacillus sp. (in: Bacteria): DEAE-Toyopearl, Phenyl-Sepharose, Mono Q [Hatta 2003]; DEAE Toyopearl column chromatography, phenyl Sepharose column chromatography, and Mono Q column chromatography [Senda 2010]
Names used in Bacillus sp. (in: Bacteria): BphC_JF8 [Hatta 2003]; BphC [Senda 2010]; manganese(II)-dependent 2,3-dihydroxybiphenyl 1,2-dioxygenase [Senda 2010]; 2,3-DHBP dioxygenase [Bian 2012]; 2,3-dihydroxybiphenyl-1,2-dioxygenase [Bian 2012]

Protein in Pseudomonas sp.: studied in [Eltis 1993, Lee 1994, Kim 1995, Lloyd-Jones 1995, Hauschild 1996, Khan 1996, Vaillancourt 1998, Kim 1999, Ishida 2005]
Natural substrates and products in Pseudomonas sp.: biphenyl-2,3-diol + O2 -> 2-hydroxy-6-oxo-6-phenylhexa-2,4-dienoate + H2O (aerobic biphenyl biodegradation pathway) [Eltis 1993]; biphenyl-2,3-diol + O2 -> 2-hydroxy-6-oxo-6-phenylhexa-2,4-dienoate + H2O [Lee 1994, Kim 1995, Hauschild 1996, Khan 1996, Vaillancourt 1998, Kim 1999]; biphenyl-2,3-diol + O2 -> 2-hydroxy-6-oxo-6-phenylhexa-2,4-dienoate + H2O (aerobic catabolism of virtually all aromatic growth substrates) [Lloyd-Jones 1995]
Substrates and products in Pseudomonas sp.: 3-methylcatechol + O2 -> 2-hydroxy-6-oxohepta-2,4-dienoate (cleaved less efficiently, weaker substrate inhibition) [Eltis 1993]; 4-methylcatechol + O2 -> 2-hydroxy-4-methyl-6-oxohexa-2,4-dienoate (cleaved less efficiently, weaker substrate inhibition) [Eltis 1993]; biphenyl-2,3-diol + O2 -> 2-hydroxy-6-oxo-6-phenylhexa-2,4-dienoate + H2O [Eltis 1993, Lloyd-Jones 1995, Ishida 2005]; catechol + O2 -> ? (cleaved less efficiently, weaker substrate inhibition) [Eltis 1993]; 3-methylcatechol + O2 -> 2-hydroxy-6-oxohepta-2,4-dienoate (strain DJ-12) [Lee 1994]; 4-chlorocatechol + O2 -> 4-chloro-2-hydroxy-6-oxohexa-2,4-dienoate (strain KKS102) [Lee 1994]; 4-methylcatechol + O2 -> 2-hydroxy-4-methyl-6-oxohexa-2,4-dienoate (strain KKS102) [Lee 1994]; catechol + O2 -> ? (strain KKS102) [Lee 1994]; 3-methylcatechol + O2 -> 2-hydroxy-6-oxohepta-2,4-dienoate [Kim 1995, Hauschild 1996, Khan 1996, Vaillancourt 1998]; 4-chlorocatechol + O2 -> 4-chloro-2-hydroxy-6-oxohexa-2,4-dienoate [Kim 1995]; 4-methylcatechol + O2 -> 2-hydroxy-4-methyl-6-oxohexa-2,4-dienoate [Kim 1995, Hauschild 1996]; catechol + O2 -> ? [Kim 1995, Hauschild 1996, Khan 1996, Vaillancourt 1998, Kim 1999, Ishida 2005]; strain CB406, 3,4-dihydroxybiphenyl is no substrate [Lloyd-Jones 1995]; 3-methylcatechol + O2 -> 2-hydroxy-6-oxohepta-2,4-dienoate (strain DJ77) [Kim 1999]; 4-chlorocatechol + O2 -> 4-chloro-2-hydroxy-6-oxohexa-2,4-dienoate (strain DJ77) [Kim 1999]; 4-methylcatechol + O2 -> 2-hydroxy-4-methyl-6-oxohexa-2,4-dienoate (strain DJ77) [Kim 1999]; 3-formylcatechol + O2 -> ? [Ishida 2005]
Metals and ions in Pseudomonas sp.: Fe2+ [Lloyd-Jones 1995, Khan 1996]
Inhibitors (-) in Pseudomonas sp.: 2,3-Dihydroxybiphenyl (enzyme ist strongly inhibited by substrate, Kss 0.0003 M) [Eltis 1993]; 3,4-dihydroxybiphenyl (strain CB406, inactivation in presence of O2) [Lloyd-Jones 1995]; alpha,alpha'-dipyridyl (inhibits catalysis, but protects the Fe2+ from oxidative inactivation) [Lloyd-Jones 1995]; 2,3-Dihydroxybiphenyl [Vaillancourt 1998]; 2-Hydroxypyridine N-oxide (0.2 mM) [Ishida 2005]
KM in Pseudomonas sp.: 0.007 mM for 2,3-Dihydroxybiphenyl [Eltis 1993]; 0.19 mM for 3-methylcatechol [Eltis 1993]; 0.54 mM for catechol [Eltis 1993]; 0.00046 mM for biphenyl-2,3-diol (in 50 mM Hepes (pH 7.5) at 25°C) [Ishida 2005]; 0.0108 mM for 3-formylcatechol (in 50 mM Hepes (pH 7.5) at 25°C) [Ishida 2005]; 0.0589 mM for catechol (in 50 mM Hepes (pH 7.5) at 25°C) [Ishida 2005]
kcat in Pseudomonas sp.: 0.8 s-1 for 3-formylcatechol (in 50 mM Hepes (pH 7.5) at 25°C) [Ishida 2005]; 32.5 s-1 for catechol (in 50 mM Hepes (pH 7.5) at 25°C) [Ishida 2005]; 115 s-1 for biphenyl-2,3-diol (in 50 mM Hepes (pH 7.5) at 25°C) [Ishida 2005]
Specific activity in Pseudomonas sp.: 191 µmol/min/mg [Eltis 1993]
Subunits in Pseudomonas sp.: octamer (8 * 33200, SDS-PAGE) [Eltis 1993]; octamer (8 * 32000, strain KKS102, nucleotide sequence) [Lee 1994]; octamer [Hauschild 1996]
Molecular weight in Pseudomonas sp.: 33200 Da (8 * 33200, SDS-PAGE) [Eltis 1993]; 265000 Da (electron microscopy) [Eltis 1993]; 32000 Da (8 * 32000, strain KKS102, nucleotide sequence) [Lee 1994]
pH range in Pseudomonas sp.: 7-9 [Eltis 1993]
Oxidation stability in Pseudomonas sp.: non-heme Fe2+ enzyme which is readily inactivated, oxidizing agents including O2 and H2O2 convert the iron to Fe3+, enzyme can be reactivated by anaerobic incubation in presence of Fe2+ and reducing agents such as thiols or borohydrides [Lloyd-Jones 1995]
Crystal structure in Pseudomonas sp.: strain KKS102 [Vaillancourt 1998]
Cloning in Pseudomonas sp.: gene encoding 2,3-DHBD from chromosomal DNA of Pseudomonas sp. strain DJ-12 [Lee 1994]; strain CB406, meta-cleavage oxygenase BphC cloned [Lloyd-Jones 1995]; strain DJ77, gene phnQ [Kim 1999]; expressed in Escherichia coli BL21(DE3)pLysS cells [Ishida 2005]
Purification in Pseudomonas sp.: Sephadex G-25 column gel filtration [Ishida 2005]
Names used in Pseudomonas sp.: 2,3-DHBD [Lee 1994, Hauschild 1996]; 2,3-dihydroxybiphenyl 1,2-dioxygenase [Ishida 2005]; BphC [Ishida 2005]

Protein in Pseudomonas oleovorans: studied in [Furukawa 1987a, Khan 1988, Lee 1994, Kim 1995, Lloyd-Jones 1995, Hauschild 1996, Khan 1996, Khan 1997, Imbeault 2000, Ohnishi 2004]; native enzyme and expressed in Pseudomonas aeruginosa [Furukawa 1987b]; strain isolated from soils exposed to heat transfer fluid of thermo-solar plants or from rhizospheric soils of plants growing near a thermo-solar plant [Blanco-Moreno 2017]
Natural substrates and products in Pseudomonas oleovorans: biphenyl-2,3-diol + O2 -> 2-hydroxy-6-oxo-6-phenylhexa-2,4-dienoate + H2O [Furukawa 1987a, Lee 1994, Kim 1995, Lloyd-Jones 1995, Hauschild 1996, Khan 1996, Khan 1997, Imbeault 2000]
Substrates and products in Pseudomonas oleovorans: biphenyl-2,3-diol + O2 -> 2-hydroxy-6-oxo-6-phenylhexa-2,4-dienoate + H2O (ring metacleavage) [Furukawa 1987a]; 4-chlorocatechol + O2 -> 4-chloro-2-hydroxy-6-oxohexa-2,4-dienoate [Khan 1988, Lee 1994, Kim 1995, Khan 1997]; 4-methylcatechol + O2 -> 2-hydroxy-4-methyl-6-oxohexa-2,4-dienoate [Khan 1988, Lee 1994, Kim 1995, Hauschild 1996, Khan 1997]; biphenyl-2,3-diol + O2 -> 2-hydroxy-6-oxo-6-phenylhexa-2,4-dienoate + H2O [Khan 1988, Furukawa 1987b]; catechol + O2 -> ? [Khan 1988, Lee 1994, Kim 1995, Hauschild 1996, Khan 1996, Khan 1997]; 3-methylcatechol + O2 -> 2-hydroxy-6-oxohepta-2,4-dienoate [Lee 1994, Kim 1995, Hauschild 1996, Khan 1996]; 2,3-dihydroxy-3'-chlorobiphenyl + O2 -> 2-hydroxy-6-oxo-6-(3'-chlorophenyl)-hexa-2,4-dienoate + H2O [Ohnishi 2004]; no substrate: biphenyl-3,4-diol, catechol, 3-methylcatechol, 4-methylcatechol [Furukawa 1987b]; 2,3-dihydroxybiphenyl + O2 -> 2-hydroxy-6-oxo-6-phenylhexa-2,4-dienoate [Blanco-Moreno 2017]
Metals and ions in Pseudomonas oleovorans: Fe2+ (required, after loss of ferrous iron, activity can be restored by incubation with ferrous iron in presence of cysteine) [Furukawa 1987b]
Inhibitors (-) in Pseudomonas oleovorans: 3-chlorocatechol (1 mM, strong inhibition) [Ohnishi 2004]; Fe3+ (complete inactivation) [Furukawa 1987b]
KM in Pseudomonas oleovorans: 0.087 mM for biphenyl-2,3-diol (pH 9.0, 25°C) [Furukawa 1987b]
Specific activity in Pseudomonas oleovorans: 87.2 µmol/min/mg (pH 9.0, 25°C) [Furukawa 1987b]
Function in Pseudomonas oleovorans: physiological function (the strain is able to consume diphenyl ether and biphenyl from heat transfer fluid of thermo-solar plants (about 90% of total heat transfer fluid consumed after 1 day). The strain almost completely degrades 2,000 ppm heat transfer fluid after 5-day culture, and tolerates and grows in the presence of 150,000 ppm heat transfer fluid. When either biphenyl or diphenyl ether is used as sole carbon source, degradation is also effective) [Blanco-Moreno 2017]
Subunits in Pseudomonas oleovorans: octamer (8 * 31000, SDS-PAGE) [Lee 1994, Furukawa 1987b]; octamer (8 * 33000, nucleotide sequence) [Lee 1994]; octamer [Hauschild 1996, Khan 1997]; N-terminal amino acid sequence [Furukawa 1987b]
Molecular weight in Pseudomonas oleovorans: 31000 Da (8 * 31000, SDS-PAGE) [Lee 1994, Furukawa 1987b]; 33000 Da (8 * 33000, nucleotide sequence) [Lee 1994]; 250000 Da (PAGE) [Furukawa 1987b]
pH optimum in Pseudomonas oleovorans: 9 [Furukawa 1987b]
pI in Pseudomonas oleovorans: 4.5 (isoelectric focusing) [Furukawa 1987b]
Thermal stability in Pseudomonas oleovorans: 65 °C (enzyme loses catalytic activity when heated for 10 min) [Khan 1996]
Storage in Pseudomonas oleovorans: stable after addition of 10% acetone or 10% ethanol [Furukawa 1987b]
Cloning in Pseudomonas oleovorans: nucleoide sequence of bphC gene determined [Furukawa 1987a]; gene cluster encoding biphenyl and chlorinated degradation cloned [Lee 1994]; expression in Escherichia coli [Ohnishi 2004]; expressed in Pseudomonas aeruginosa [Furukawa 1987b]
Renaturation in Pseudomonas oleovorans: after loss of ferrous iron, activity can be restored by incubation with ferrous iron in presence of cysteine [Furukawa 1987b]
Application in Pseudomonas oleovorans: degradation (the strain is able to consume diphenyl ether and biphenyl from heat transfer fluid of thermo-solar plants (about 90% of total heat transfer fluid consumed after 1 day). The strain almost completely degrades 2,000 ppm heat transfer fluid after 5-day culture, and tolerates and grows in the presence of 150,000 ppm heat transfer fluid. When either biphenyl or diphenyl ether is used as sole carbon source, degradation is also effective) [Blanco-Moreno 2017]
Names used in Pseudomonas oleovorans: 2,3-dihydroxybiphenyl:oxygen 1,2 oxidoreductase [Furukawa 1987a]; 23 OHBP oxygenase [Furukawa 1987a]; DHB12O [Ohnishi 2004]; 2,3-dihydroxybiphenyl dioxygenase [Blanco-Moreno 2017]; BphC [Blanco-Moreno 2017]

Protein in Burkholderia cepacia: studied in [Seeger 2001, Vaillancourt 1998, Vaillancourt 2002]; organism reclassified, prior refered as Pseudomonas sp. strain LB400 or Pseudomonas cepacia strain LB400 [Eltis 1993, Lee 1994, Lloyd-Jones 1995, Hauschild 1996, Khan 1996, Kim 1999]
Natural substrates and products in Burkholderia cepacia: biphenyl-2,3-diol + O2 -> 2-hydroxy-6-oxo-6-phenylhexa-2,4-dienoate + H2O [Seeger 2001, Eltis 1993, Lee 1994, Lloyd-Jones 1995, Hauschild 1996, Khan 1996, Vaillancourt 1998, Kim 1999, Vaillancourt 2002]
Substrates and products in Burkholderia cepacia: 2,2'-dibromobiphenyl + O2 -> ? [Seeger 2001]; 2,2'-difluorobiphenyl + O2 -> ? [Seeger 2001]; 2,2'-dihydroxybiphenyl + O2 -> 6-(2-hydroxyphenyl)-6-oxohexa-2,4-dienoate [Seeger 2001]; 2,2'-dinitrobiphenyl + O2 -> ? [Seeger 2001]; 3-methylcatechol + O2 -> 2-hydroxy-6-oxohepta-2,4-dienoate [Eltis 1993, Lee 1994, Hauschild 1996, Khan 1996, Vaillancourt 1998, Kim 1999, Vaillancourt 2002]; catechol + O2 -> ? [Eltis 1993, Lee 1994, Hauschild 1996, Khan 1996, Vaillancourt 1998, Kim 1999, Vaillancourt 2002]; 3-chlorocatechol + O2 -> 3-chloro-2-hydroxymuconic semialdehyde + H2O [Hauschild 1996, Vaillancourt 2002]; 3-ethylcatechol + O2 -> 2-hydroxy-7-methyl-6-oxoocta-2,4-dienoate [Vaillancourt 1998]
Inhibitors (-) in Burkholderia cepacia: 2,3-Dihydroxybiphenyl [Eltis 1993]; 3-chlorocatechol [Lloyd-Jones 1995, Vaillancourt 1998, Vaillancourt 2002]; 2,3-Dihydroxybiphenyl (reversible substrate inhibition) [Vaillancourt 1998]; 3-ethylcatechol (reversible substrate inhibition) [Vaillancourt 1998]; acetone (competitive inhibition) [Vaillancourt 1998]; ethanol [Vaillancourt 1998]; glycerol [Vaillancourt 1998]; isopropylalcohol [Vaillancourt 1998]; tert-butanol [Vaillancourt 1998]; 1,10-phenanthroline [Vaillancourt 2002]; catechol [Vaillancourt 2002]
Ki in Burkholderia cepacia: 0.22 mM for 3-chlorocatechol [Vaillancourt 1998]; 3 mM for 2,3-Dihydroxybiphenyl (reversible substrate inhibition) [Vaillancourt 1998]; 5.2 mM for tert-butanol (catechol as substrate) [Vaillancourt 1998]; 7.3 mM for tert-butanol (2,3-dihydroxybiphenyl as substrate) [Vaillancourt 1998]; 9.9 mM for tert-butanol (3-methylcatechol as substrate) [Vaillancourt 1998]; 10.5 mM for isopropylalcohol [Vaillancourt 1998]; 11 mM for 3-ethylcatechol [Vaillancourt 1998]; 13 mM for acetone [Vaillancourt 1998]; 35 mM for ethanol [Vaillancourt 1998]
KM in Burkholderia cepacia: 0.022 mM for 2,3-Dihydroxybiphenyl [Vaillancourt 1998]; 1.28 mM for O2 [Vaillancourt 1998]
Specific activity in Burkholderia cepacia: 431 µmol/min/mg [Vaillancourt 1998]
Stability in Burkholderia cepacia: tert-butanol, glycerol, isopropylalcohol and ethanol stabilizes the enzyme [Vaillancourt 1998]
Crystal structure in Burkholderia cepacia: crystals grown from ammoinum sulfate and polyethylene glycol 6000, space groups of P42212 and I222 [Eltis 1993]
Cloning in Burkholderia cepacia: bhpC gene hyperexpressed in strain LB400 with pLEBD4 [Eltis 1993]; strain LB400 [Lee 1994]

Protein in uncultured bacterium: F2X5L9 (activated sludge metagenome, gene bphC_meta) [Gou 2012]
Natural substrates and products in uncultured bacterium: biphenyl-2,3-diol + O2 -> 2-hydroxy-6-oxo-6-phenylhexa-2,4-dienoate [Gou 2012]
Substrates and products in uncultured bacterium: 3-methylcatechol + O2 -> ? [Gou 2012]; biphenyl-2,3-diol + O2 -> 2-hydroxy-6-oxo-6-phenylhexa-2,4-dienoate (preferred substrate) [Gou 2012]; catechol + O2 -> cis,cis-muconate [Gou 2012]; activity of recombinant enzyme toward substituted catechols is in descending order: 2,3-dihydroxybiphenyl, 3-methylcatechol, catechol, and 4-chlorocatechol/4-methylcatechol, substrate binding analysis by molecular docking [Gou 2012]
Metals and ions in uncultured bacterium: Ca2+ (1 mM, slight inhibition with substrate biphenyl-2,3-diol, moderate with catechol, but activating with 3-methylcatechol) [Gou 2012]; Fe3+ (1 mM, activates) [Gou 2012]
Inhibitors (-) in uncultured bacterium: Ba2+ (1 mM, moderate inhibition) [Gou 2012]; Ca2+ (1 mM, slight inhibition with substrate biphenyl-2,3-diol, moderate with catechol, but activating with 3-methylcatechol) [Gou 2012]; Co2+ (1 mM, complete inhibition) [Gou 2012]; Cu2+ (1 mM, complete inhibition) [Gou 2012]; Hg2+ (1 mM, complete inhibition) [Gou 2012]; Mg2+ (1 mM, moderate inhibition) [Gou 2012]; Mn2+ (1 mM, moderate inhibition) [Gou 2012]; Ni2+ (1 mM, strong inhibition) [Gou 2012]; Zn2+ (1 mM, complete inhibition with substrate biphenyl-2,3-diol, not with catechols) [Gou 2012]
KM in uncultured bacterium: 0.0067 mM for biphenyl-2,3-diol (pH 9.0, 40°C, recombinant enzyme) [Gou 2012]; 0.49 mM for 3-methylcatechol (pH 9.0, 40°C, recombinant enzyme) [Gou 2012]; 0.606 mM for catechol (pH 9.0, 40°C, recombinant enzyme) [Gou 2012]
kcat in uncultured bacterium: 38 s-1 for catechol (pH 9.0, 40°C, recombinant enzyme) [Gou 2012]; 44 s-1 for 3-methylcatechol (pH 9.0, 40°C, recombinant enzyme) [Gou 2012]; 165 s-1 for biphenyl-2,3-diol (pH 9.0, 40°C, recombinant enzyme) [Gou 2012]
kcat/KM in uncultured bacterium: 62.7 mM-1 s-1 for catechol (pH 9.0, 40°C, recombinant enzyme) [Gou 2012]; 89.8 mM-1 s-1 for 3-methylcatechol (pH 9.0, 40°C, recombinant enzyme) [Gou 2012]; 24630 mM-1 s-1 for biphenyl-2,3-diol (pH 9.0, 40°C, recombinant enzyme) [Gou 2012]
Function in uncultured bacterium: metabolism (BphC is the key enzyme for polychlorobiphenyl transformation) [Gou 2012]; enzyme homology modeling, overview [Gou 2012]; physiological function (BphC catalyzes the ring cleavage of 2,3-dihydroxybiphenyl during biphenyl/polychlorobipheny degradation process) [Gou 2012]
Subunits in uncultured bacterium: x * 32000, recombinant enzyme, SDS-PAGE [Gou 2012]; enzyme homology modeling, overview [Gou 2012]
Molecular weight in uncultured bacterium: 32000 Da (x * 32000, recombinant enzyme, SDS-PAGE) [Gou 2012]
pH optimum in uncultured bacterium: 9 (recombinant enzyme) [Gou 2012]
Temperature optimum in uncultured bacterium: 40 °C (recombinant enzyme) [Gou 2012]
Cloning in uncultured bacterium: gene bphC_meta, DNA and amino acid sequence determination and analysis, expression in Escherichia coli [Gou 2012]
Purification in uncultured bacterium: recombinant enzyme from Escherichia coli [Gou 2012]
Names used in uncultured bacterium: 2,3-dihydroxybiphenyl 1,2-dioxygenase [Gou 2012]; BphC [Gou 2012]

Protein in Ralstonia sp.: studied in [Wesche 2005]
Substrates and products in Ralstonia sp.: 1,2-dihydroxydibenzofuran + O2 -> ? [Wesche 2005]; 1,2-dihydroxynaphthalene + O2 -> ? [Wesche 2005]; 2,3-dihydroxybiphenyl + O2 -> 2-hydroxy-6-oxo-6-phenylhexa-2,4-dienoate + H2O [Wesche 2005]; 3-isopropylcatechol + O2 -> 2-hydroxy-7-methyl-6-oxo-octa-2,4-dienoate + ? [Wesche 2005]; 3-methylcatechol + O2 -> 2-hydroxy-6-oxohepta-2,4-dienoate [Wesche 2005]; 4-methylcatechol + O2 -> 2-hydroxy-4-methyl-6-oxohexa-2,4-dienoate [Wesche 2005]; catechol + O2 -> ? [Wesche 2005]; no substrate specificity for 3,4-dihydroxybiphenyl, 2,3 dihydroxydibenzofuran, 3-chlorocatechol, 4-chlorocatechol, and pyrogallol [Wesche 2005]
Specific activity in Ralstonia sp.: no substrate specificity for 3,4-dihydroxybiphenyl, 2,3-dihydroxydibenzofuran, 3-chlorocatechol, 4-chlorocatechol, and pyrogallol [Wesche 2005]; 0.17 µmol/min/mg (using 4-methylcatechol as substrate) [Wesche 2005]; 0.33 µmol/min/mg (using 1,2-dihydroxynaphthalene as substrate) [Wesche 2005]; 0.33 µmol/min/mg (using catechol as substrate) [Wesche 2005]; 0.52 µmol/min/mg (cell extract) [Wesche 2005]; 1.88 µmol/min/mg (using 1,2-dihydroxydibenzofuran as substrate) [Wesche 2005]; 2.19 µmol/min/mg (using 3-isopropylcatechol as substrate) [Wesche 2005]; 3.75 µmol/min/mg (using 3-methylcatechol as substrate) [Wesche 2005]; 4.79 µmol/min/mg (using 2,3-dihydroxybiphenyl as substrate) [Wesche 2005]; 6.88 µmol/min/mg (after 13.2fold purification) [Wesche 2005]
Temperature optimum in Ralstonia sp.: 20-25 °C (for meta-cleavage of 1,2-dihydroxydibenzofuran) [Wesche 2005]; 30 °C (for meta-cleavage of 2,3-dihydroxybiphenyl) [Wesche 2005]
Oxidation stability in Ralstonia sp.: shows 82% inactivation after 15 h at room temperature in Tris buffer (50 mM, pH 7.5) [Wesche 2005]
Cloning in Ralstonia sp.: expressed in Escherichia coli [Wesche 2005]
Purification in Ralstonia sp.: Mono Q HR column chromatography and HiLoad 16/60 Superdex 75 gel filtration [Wesche 2005]
Names used in Ralstonia sp.: 2,3-dihydroxybiphenyl-1,2-dioxygenase [Wesche 2005]; 2,3-diOH-biphenyl 1,2-dioxygenase [Wesche 2005]; BphC [Wesche 2005]

Protein in Sphingomonas sp.: studied in [Riegert 1999]
Natural substrates and products in Sphingomonas sp.: biphenyl-2,3-diol + O2 -> 2-hydroxy-6-oxo-6-phenylhexa-2,4-dienoate + H2O [Riegert 1999]
Substrates and products in Sphingomonas sp.: 3,5-dichlorocatechol + O2 -> 3,5-dichloro-2-hydroxy-6-oxohexa-2,4-dienoate [Riegert 1999]; 3-chlorocatechol + O2 -> 3-chloro-2-hydroxymuconic semialdehyde + H2O [Riegert 1999]; 3-methylcatechol + O2 -> 2-hydroxy-6-oxohepta-2,4-dienoate [Riegert 1999]; catechol + O2 <=> cis,cis-muconate [Riegert 1999]; catechol + O2 <=> 2-hydroxymuconate semialdehyde [Riegert 1999]
Metals and ions in Sphingomonas sp.: Fe2+ (cofactor in the catalytic center) [Riegert 1999]
Inhibitors (-) in Sphingomonas sp.: 3-chlorocatechol (competitive inhibition) [Riegert 1999]; o-phenanthroline [Riegert 1999]
KM in Sphingomonas sp.: 0.003 mM for 2,3-Dihydroxybiphenyl (in presence of 3-chlorocatechol) [Riegert 1999]; 0.007 mM for 3,5-dichlorocatechol (Glu79His mutant) [Riegert 1999]; 0.025 mM for 3-chlorocatechol (Glu79His mutant) [Riegert 1999]; 0.03 mM for 3,5-dichlorocatechol [Riegert 1999]; 0.032 mM for 2,3-Dihydroxybiphenyl (Glu79His mutant) [Riegert 1999]; 0.097 mM for 3-methylcatechol (Glu79His mutant) [Riegert 1999]; 0.1 mM for 3-chlorocatechol [Riegert 1999]; 0.18 mM for 3-methylcatechol [Riegert 1999]; 0.67 mM for catechol (Glu79His mutant) [Riegert 1999]; 0.67 mM for catechol (mutant enzyme E79H, at pH 7.5, temperature not specified in the publication) [Riegert 1999]; 0.74 mM for 2,3-Dihydroxybiphenyl [Riegert 1999]; 1.13 mM for catechol (wild type enzyme, at pH 7.5, temperature not specified in the publication) [Riegert 1999]
Specific activity in Sphingomonas sp.: 3.1 µmol/min/mg (BphC1) [Riegert 1999]
Cloning in Sphingomonas sp.: genes BphC1 and BphC2 cloned and expressed in Escherichia coli JM108 and JM109 [Riegert 1999]
Names used in Sphingomonas sp.: BphC1-BN6 [Riegert 1999]; BphC2-BN6 [Riegert 1999]

Protein in Comamonas testosteroni: formerly Pseudomonas testosteroni strain B-356 [Ahmad 1990, Lloyd-Jones 1995]; studied in [Khan 1996, Khan 1997, Imbeault 2000]
Natural substrates and products in Comamonas testosteroni: biphenyl-2,3-diol + O2 -> 2-hydroxy-6-oxo-6-phenylhexa-2,4-dienoate + H2O [Ahmad 1990, Lloyd-Jones 1995, Khan 1996, Khan 1997, Imbeault 2000]
Substrates and products in Comamonas testosteroni: 4-chlorobiphenyl + O2 -> ? [Ahmad 1990, Khan 1996]; strain 3,4-dihydroxybiphenyl is no substrate [Lloyd-Jones 1995, Khan 1997]; 4-chloro-2,3-dihydroxybiphenyl + O2 -> 3-chloro-2-hydroxy-6-oxo-6-phenylhexa-2,4-dienoate [Khan 1996, Khan 1997]; 2,2'-dichlorobiphenyl + O2 -> ? [Imbeault 2000]; 3,3'-dichlorobiphenyl + O2 -> ? [Imbeault 2000]; 4,4'-dichlorobiphenyl + O2 -> ? [Imbeault 2000]; biphenyl + O2 -> ? [Imbeault 2000]
Metals and ions in Comamonas testosteroni: Fe2+ [Lloyd-Jones 1995, Khan 1996, Khan 1997, Imbeault 2000]
Inhibitors (-) in Comamonas testosteroni: do not cleave 3,4-dihydroxybiphenyl, but is not inactivated [Lloyd-Jones 1995]
KM in Comamonas testosteroni: 0.0026 mM for 2,2'-dichlorobiphenyl [Imbeault 2000]; 0.0033 mM for 3,3'-dichlorobiphenyl [Imbeault 2000]; 0.0062 mM for biphenyl [Imbeault 2000]; 0.028 mM for O2 (biphenyl as substrate) [Imbeault 2000]; 0.19 mM for O2 (3,3'-dichlorobiphenyl as substrate) [Imbeault 2000]; 0.75 mM for O2 (2,2'-dichlorobiphenyl as substrate) [Imbeault 2000]
Specific activity in Comamonas testosteroni: 4.9 µmol/min/mg [Imbeault 2000]
Crystal structure in Comamonas testosteroni: space group R3, a = b = 136.35 A, c = 106.07 A [Imbeault 2000]
Cloning in Comamonas testosteroni: genes specifying for transformation of 4-chlorobiphenyl in to 4-chlorbenzoic acid cloned into Pseudomonas putida KT2440 using cosmid pPSA842 [Ahmad 1990]
Names used in Comamonas testosteroni: BPDO [Imbeault 2000]

References:
[Seeger 2001] Seeger, M.; Camara, B.; Hofer, B. Dehalogenation, denitration, dehydroxylation, and angular attack on substituted biphenyls and related compounds by a biphenyl dioxygenase (2001), J. Bacteriol., 183, 3548-3555.
[Furukawa 1987a] Furukawa, K.; Arimura, N.; Miyazaki, T. Nucleotide sequence of the 2,3-dihydroxybiphenyl dioxygenase gene of Pseudomonas pseudoalcaligenes (1987), J. Bacteriol., 169, 427-429.
[Khan 1988] Khan, A.; Tewari, R.; Walia, S. Molecular cloning of 3-phenylcatechol dioxygenase involved in the catabolic pathway of chlorinated biphenyl from Pseudomonas putida and its expression in Escherichia coli (1988), Appl. Environ. Microbiol., 54, 2664-2671.
[Ahmad 1990] Ahmad, D.; Masse, R.; Sylvestre, M. Cloning and expression of genes involved in 4-chlorobiphenyl transformation by Pseudomonas testosteroni: homology to polychlorobiphenyl-degrading genes in other bacteria (1990), Gene, 86, 53-61.
[Eltis 1993] Eltis, L.D.; Hofmann, B.; Hecht, H.J.; Luensdorf, H.; Timmis, K.N. Purification and crystallization of 2,3-dihydroxybiphenyl 1,2-dioxygenase (1993), J. Biol. Chem., 268, 2727-2732.
[Lee 1994] Lee, J.; Sung, T.K.; Moon, J.; Min, K.R.; Kim, C.K.; Kim, Y. Comparison of enzymic and immunochemical properties of 2,3-dihydroxybiphenyl-1,2-dioxygenases from four Pseudomonas strains (1994), FEMS Microbiol. Lett., 120, 355-362.
[Kim 1995] Kim, E.; Zylstra, G.J. Molecular and biochemical characterization of two meta-cleavage dioxygenases involved in biphenyl and m-xylene degradation by Beijerinckia sp. strain B1 (1995), J. Bacteriol., 177, 3095-3103.
[Lloyd-Jones 1995] Lloyd-Jones, G.; Ogden, R.C.; Williams, P.A. Inactivation of 2,3-dihydroxybiphenyl 1,2-dioxygenase from Pseudomonas sp. strain CB406 by 3,4-dihydroxybiphenyl (4-phenylcatechol) (1995), Biodegradation, 6, 11-17.
[Hauschild 1996] Hauschild, J.E.; Masai, E.; Sugiyama, K.; Hatta, T.; Kimbara, K.; Fukuda, M.; Yano, K. Identification of an alternative 2,3-dihydroxybiphenyl 1,2-dioxygenase in Rhodococcus sp. strain RHA1 and cloning of the gene (1996), Appl. Environ. Microbiol., 62, 2940-2946.
[Khan 1996] Khan, A.A.; Wang, R.F.; Nawaz, M.S.; Cao, W.W.; Cerniglia, C.E. Purification of 2,3-dihydroxybiphenyl 1,2-dioxygenase from Pseudomonas putida OU83 and characterization of the gene (bphC) (1996), Appl. Environ. Microbiol., 62, 1825-1830.
[Khan 1997] Khan, A.A.; Nawaz, M.S.; Cerniglia, C.E. Rapid purification of an active recombinant His-tagged 2,3-dihydroxybiphenyl 1,2-dioxygenase from Pseudomonas putida OU83 (1997), FEMS Microbiol. Lett., 152, 23-29.
[Vaillancourt 1998] Vaillancourt, F.H.; Han, S.; Fortin, P.D.; Bolin, J.T.; Eltis, L.D. Molecular basis for the stabilization and inhibition of 2,3-dihydroxybiphenyl 1,2-dioxygenase by t-butanol (1998), J. Biol. Chem., 273, 34887-34895.
[Kim 1999] Kim, S.J.; Shin, H.J.; Park, Y.C.; Kim, Y.; Min, K.H.; Kim, Y.C. The 2,3-dihydroxybiphenyl 1,2-dioxygenase gene (phnQ) of Pseudomonas sp. DJ77: nucleotide sequence, enzyme assay, and comparison with isofunctional dioxygenases (1999), J. Biochem. Mol. Biol., 32, 399-404.
[Riegert 1999] Riegert, U.; Heiss, G.; Kuhm, A.E.; Mueller, C.; Contzen, M.; Knackmuss, H.J.; Stolz, A. Catalytic properties of the 3-chlorocatechol-oxidizing 2,3-dihydroxybiphenyl 1,2-dioxygenase from Sphingomonas sp. strain BN6 (1999), J. Bacteriol., 181, 4812-4817.
[Imbeault 2000] Imbeault, N.Y.; Powlowski, J.B.; Colbert, C.L.; Bolin, J.T.; Eltis, L.D. Steady-state kinetic characterization and crystallization of a polychlorinated biphenyl-transforming dioxygenase (2000), J. Biol. Chem., 275, 12430-12437.
[Vaillancourt 2002] Vaillancourt, F.H.; Labbe, G.; Drouin, N.M.; Fortin, P.D.; Eltis, L.D. The mechanism-based inactivation of 2,3-dihydroxybiphenyl 1,2-dioxygenase by catecholic substrates (2002), J. Biol. Chem., 277, 2019-2027.
[Ohnishi 2004] Ohnishi, K.; Okuta, A.; Ju, J.; Hamada, T.; Misono, H.; Harayama, S. Molecular breeding of 2,3-dihydroxybiphenyl 1,2-dioxygenase for enhanced resistance to 3-chlorocatechol (2004), J. Biochem., 135, 305-317.
[Hatta 2003] Hatta, T.; Mukerjee-Dhar, G.; Damborsky, J.; Kiyohara, H.; Kimbara, K. Characterization of a novel thermostable Mn(II)-dependent 2,3-dihydroxybiphenyl 1,2-dioxygenase from a polychlorinated biphenyl- and naphthalene-degrading Bacillus sp. JF8 (2003), J. Biol. Chem., 278, 21483-21492.
[Furukawa 1987b] Furukawa, K.; Arimura, N. Purification and properties of 2,3-dihydroxybiphenyl dioxygenase from polychlorinated biphenyl-degrading Pseudomonas pseudoalcaligenes and Pseudomonas aeruginosa carrying the cloned bphC gene (1987), J. Bacteriol., 169, 924-927.
[Ishida 2005] Ishida, T.; Senda, T.; Tanaka, H.; Yamamoto, A.; Horiike, K. Single-turnover kinetics of 2,3-dihydroxybiphenyl 1,2-dioxygenase reacting with 3-formylcatechol (2005), Biochem. Biophys. Res. Commun., 338, 223-229.
[Wesche 2005] Wesche, J.; Hammer, E.; Becher, D.; Burchhardt, G.; Schauer, F. The bphC gene-encoded 2,3-dihydroxybiphenyl-1,2-dioxygenase is involved in complete degradation of dibenzofuran by the biphenyl-degrading bacterium Ralstonia sp. SBUG 290 (2005), J. Appl. Microbiol., 98, 635-645.
[Senda 2010] Senda, M.; Hatta, T.; Kimbara, K.; Senda, T. Crystallization and preliminary crystallographic analysis of manganese(II)-dependent 2,3-dihydroxybiphenyl 1,2-dioxygenase from Bacillus sp. JF8 (2010), Acta Crystallogr. Sect. F, 66, 282-285.
[Bian 2012] Bian, L.; Shuai, J.J.; Xiong, F.; Peng, R.H.; Yao, Q.H.; Xiong, A.S. Expression, purification, and characterization of a 2,3-dihydroxybiphenyl-1,2-dioxygenase from Bacillus sp. JF8 in Escherichia coli (2012), Biochem. Biophys. Res. Commun., 419, 339-343.
[Gou 2012] Gou, M.; Qu, Y.; Xu, B.; Zhou, J.; Li, X.; Zhou, H. Isolation, characterization and docking studies of 2,3-dihydroxybiphenyl 1,2-dioxygenase from an activated sludge metagenome (2012), Biotechnol. Lett., 34, 117-123.
[Blanco-Moreno 2017] Blanco-Moreno, R.; Saez, L.P.; Luque-Almagro, V.M.; Roldan, M.D.; Moreno-Vivian, C. Isolation of bacterial strains able to degrade biphenyl, diphenyl ether and the heat transfer fluid used in thermo-solar plants (2017), New Biotechnol., 35, 35-41 .